Organism: Rhizobium etli (strain ATCC 51251 / DSM 11541 / JCM 21823 / NBRC 15573 / CFN 42)

Sub-pathway: L-tryptophan from chorismate
Step 2 of 5: Anthranilate phosphoribosyltransferase, gene trpD (RHE_CH02174), UniProt Q2K880, EC 2.4.2.18
  N-(5-phospho-beta-D-ribosyl)anthranilate + diphosphate = 5-phospho-alpha-D-ribose 1-diphosphate + anthranilate [RHEA:11768]
  Cofactors: Mg(2+)
  Evidence for the pathway: by sequence model
Step 3 of 5: N-(5'-phosphoribosyl)anthranilate isomerase, gene trpF (RHE_CH00020), UniProt Q2KE83, EC 5.3.1.24
  N-(5-phospho-beta-D-ribosyl)anthranilate = 1-(2-carboxyphenylamino)-1-deoxy-D-ribulose 5-phosphate [RHEA:21540]
  Evidence for the pathway: by sequence model
Step 4 of 5: Indole-3-glycerol phosphate synthase, gene trpC (RHE_CH02175), UniProt Q2K879, EC 4.1.1.48
  1-(2-carboxyphenylamino)-1-deoxy-D-ribulose 5-phosphate + H(+) = (1S,2R)-1-C-(indol-3-yl)glycerol 3-phosphate + CO2 + H2O [RHEA:23476]
  Evidence for the pathway: by sequence model
Step 5 of 5: Tryptophan synthase alpha chain, gene trpA (RHE_CH00022), UniProt Q2KE81, EC 4.2.1.20
  (1S,2R)-1-C-(indol-3-yl)glycerol 3-phosphate + L-serine = D-glyceraldehyde 3-phosphate + L-tryptophan + H2O [RHEA:10532]
  Evidence for the pathway: by sequence model
Step 5 of 5: Tryptophan synthase beta chain, gene trpB (RHE_CH00021), UniProt Q2KE82, EC 4.2.1.20
  (1S,2R)-1-C-(indol-3-yl)glycerol 3-phosphate + L-serine = D-glyceraldehyde 3-phosphate + L-tryptophan + H2O [RHEA:10532]
  Cofactors: pyridoxal 5'-phosphate
  Evidence for the pathway: by sequence model

Pathway: L-tryptophan biosynthesis (amino-acid biosynthesis) in Rhizobium etli (strain ATCC 51251 / DSM 11541 / JCM 21823 / NBRC 15573 / CFN 42).
